MNXR167004: reaction in the MetaNetX namespace

Reaction: D-glucose (MNXM1364061) + an N-acyl-15-methylhexadecasphing-4-enine (MNXM97012) = an N-acyl-1-beta-D-glucosyl-15-methylhexadecasphing-4-enine (MNXM97111) + H2O (WATER)
Not balanced or not checked.

The same reaction in each source database:
- Rhea 34755: an N-acyl-1-beta-D-glucosyl-15-methylhexadecasphing-4-enine + H2O = an N-acyl-15-methylhexadecasphing-4-enine + D-glucose
